Equation: ent-sandaracopimaradien-3beta-ol + reduced [NADPH--hemoprotein reductase] + O2 = oryzalexin D + oxidized [NADPH--hemoprotein reductase] + H2O + H(+)
Left side:
- ent-sandaracopimaradien-3beta-ol [3α-hydroxy-ent-sandaracopimaradiene]: CHEBI:78255; formula C20H32O, charge 0; SMILES C=C[C@@]1(C)C=C2CC[C@@H]3C(C)(C)[C@H](O)CC[C@@]3(C)[C@@H]2CC1
- reduced [NADPH--hemoprotein reductase]: GENERIC:11964; reactive part FMNH2 (CHEBI:57618)
- O2 [dioxygen]: CHEBI:15379; formula O2, charge 0; SMILES O=O
Right side:
- oryzalexin D: CHEBI:78256; formula C20H32O2, charge 0; SMILES C=C[C@@]1(C)C=C2[C@@H](CC1)[C@]1(C)CC[C@@H](O)C(C)(C)[C@H]1C[C@@H]2O
- oxidized [NADPH--hemoprotein reductase]: GENERIC:11965; reactive part FMN (CHEBI:58210)
- H2O [water]: CHEBI:15377; formula H2O, charge 0; SMILES O
- H(+) [hydron]: CHEBI:15378; formula H, charge 1; SMILES [H+]
Reaction SMILES (left to right): [H][C@@]12CC[C@@](C)(C=C)C=C1CC[C@]1([H])C(C)(C)[C@H](O)CC[C@@]21C.CC1=C(C)C=C2C(=C1)NC1=C(NC(=O)NC1=O)N2C[C@H](O)[C@H](O)[C@H](O)COP(=O)([O-])[O-].O=O>>[H][C@@]12CC[C@@](C)(C=C)C=C1[C@@H](O)C[C@]1([H])C(C)(C)[C@H](O)CC[C@@]21C.CC1=C(C)C=C2C(=C1)/N=C1/C(=O)[N-]C(=O)N=C1N2C[C@H](O)[C@H](O)[C@H](O)COP(=O)([O-])[O-].[H]O[H].[H+]
Status: approved, chemically balanced.

Enzymes curated in Swiss-Prot (1 proteins, 1 organisms):
- Oryza sativa subsp. japonica (Rice): CYP76M8 (Q6YTF1; experimental; PMID:23795884)

Literature: PMID:22215681, PMID:23795884

Enzyme classification: EC 1.14.14.123, oryzalexin D synthase
Gene Ontology function: GO:0102598 3alpha-hydroxy-ent-sandaracopimardiene 7-beta-monooxygenase activity
Cross-references: MetaCyc RXN-15382; KEGG R11658
Rhea entry RHEA:41472.
